iACB23LX: Novel high-quality model of A. baumannii ATCC 17978 (BioModels MODEL2309120001): Glutathione metabolism
Organism: Acinetobacter baumannii ATCC 17978
15 reactions and 19 genes.

1. Glutathione hydralase (periplasmic), EC 3.4.19.13
   Reduced glutathione + H2O => Cys Gly + L-Glutamate  (periplasm)

2. Isocitrate dehydrogenase (NADP), EC 1.1.1.42
   Isocitrate + NADP+ <=> 2-Oxoglutarate + CO2 + NADPH  (cytosol)
   Genes: YP_001085495.1 or YP_001085497.1

3. Ornithine Decarboxylase, EC 4.1.1.17
   H+ + Ornithine => CO2 + Putrescine  (cytosol)
   Genes: YP_001085590.1

4. Spermidine synthase, EC 2.5.1.16
   S-Adenosylmethioninamine + Putrescine => 5-Methylthioadenosine + H+ + Spermidine  (cytosol)

5. Glutathionylspermidine synthetase, EC 6.3.1.8, 6.3.1.9
   ATP + Reduced glutathione + Spermidine => ADP + Glutathionylspermidine + H+ + Phosphate  (cytosol)
   Genes: YP_001085975.1

6. Glutathionylspermidine amidase, EC 3.5.1.-, 3.5.1.78
   Glutathionylspermidine + H2O => Reduced glutathione + Spermidine  (cytosol)
   Genes: YP_001085975.1

7. Glutathione oxidoreductase, EC 1.8.1.7
   Oxidized glutathione + H+ + NADPH <=> 2 Reduced glutathione + NADP+  (cytosol)
   Genes: YP_001084359.1

8. Glutathione peridoxase, EC 1.11.1.9
   2 Reduced glutathione + Hydrogen peroxide => Oxidized glutathione + 2 H2O  (cytosol)
   Genes: YP_001083244.1 or YP_001084500.1

9. Thiosulfate Reductase, EC 2.8.1.3
   Oxidized glutathione + Hydrogen sulfide + Sulfite + 2 H+ => 2 Reduced glutathione + Thiosulfate  (cytosol)

10. Glutathione hydralase (periplasmic), EC 3.4.19.13
   Reduced glutathione + H2O => Cys Gly + L-Glutamate  (cytosol)
   Genes: YP_001083944.1

11. Alanyl aminopeptidase (cys-gly), EC 3.4.11.1, 3.4.11.2, 3.4.11.23, 3.4.13.-, 3.4.13.18
   Cys Gly + H2O => L-Cysteine + Glycine  (cytosol)
   Genes: YP_001083304.1 or YP_001084073.1 or YP_001084662.1 or YP_001085121.2 or YP_001085299.1 or YP_001085348.1 or YP_001085377.1

12. Gamma-glutamylcysteine synthetase, EC 6.3.2.2
   ATP + L-Cysteine + L-Glutamate => ADP + Gamma-L-Glutamyl-L-cysteine + H+ + Phosphate  (cytosol)
   Genes: YP_001086357.1

13. Glutathione synthetase, EC 6.3.2.3
   ATP + Gamma-L-Glutamyl-L-cysteine + Glycine => ADP + Reduced glutathione + H+ + Phosphate  (cytosol)
   Genes: YP_001086328.1

14. Phosphogluconate 2 dehydrogenase, EC 1.1.1.43
   6-Phospho-2-dehydro-D-gluconate + NADPH + H+ <=> 6-Phospho-D-gluconate + NADP+  (cytosol)
   Genes: YP_001085273.1

15. 5-Oxoproline amidohydrolase (ATP-hydrolysing) (ir), EC 3.5.2.9
   5-Oxoproline + ATP + 2 H2O => ADP + Phosphate + H+ + L-Glutamate  (cytosol)
   Genes: YP_001084297.1

Genes: YP_001083304.1, YP_001084073.1, YP_001084662.1, YP_001085121.2, YP_001085299.1, YP_001085348.1, YP_001085377.1, YP_001086357.1, YP_001085975.1, YP_001084359.1, YP_001083244.1, YP_001084500.1, YP_001083944.1, YP_001086328.1, YP_001085495.1, YP_001085497.1, YP_001085590.1, YP_001085273.1, YP_001084297.1